Ortholog: gallate 1-beta-glucosyltransferase
KEGG ortholog K23279
Symbol: UGT84A13
EC: 2.4.1.136

Reactions catalysed:
UDP-glucose + Gallate <=> UDP + 1-O-Galloyl-beta-D-glucose (R03297)

Pathways:
Biosynthesis of various plant secondary metabolites (map00999)

Functional classification:
KEGG Orthology (KO) > Brite Hierarchies > Protein families: metabolism > Glycosyltransferases
Enzymes > 2. Transferases > 2.4  Glycosyltransferases > 2.4.1  Hexosyltransferases > 2.4.1.136  gallate 1-beta-glucosyltransferase
Glycosyltransferases > Others > Hydrophobic molecule

Cross-references:
GO: 0047913

References:
Mittasch J et al. Identification of UGT84A13 as a candidate enzyme for the first committed step of gallotannin biosynthesis in pedunculate oak (Quercus robur). Phytochemistry 99:44-51 (2014) PMID:24412325
